Data on one enzyme class from the literature (BRENDA) (part 2 of 2)
Substrates and products in Eucalyptus perriniana: UDP-alpha-D-glucose + cinnamate -> UDP + 1-O-cinnamoyl-beta-D-glucose (best substrate) [Nagashima 2004]; UDP-alpha-D-glucose + quercetin -> UDP + quercetin 3-O-beta-D-glucoside [Nagashima 2004]; UDP-glucose + eugenol -> UDP + eugenyl beta-D-glucoside [Nagashima 2004]; UDP-glucose + isoeugenol -> UDP + isoeugenyl beta-D-glucoside [Nagashima 2004]; UDP-glucose + p-coumaric acid -> UDP + p-coumaroyl beta-D-glucose [Nagashima 2004]
Source tissue in Eucalyptus perriniana: cell culture (maximum enzymic activity in pre-logarithmic to logarithmic growth phase) [Nagashima 2004]
Subunits in Eucalyptus perriniana: X * 51600, calculated [Nagashima 2004]
Molecular weight in Eucalyptus perriniana: 51600 Da (X * 51600, calculated) [Nagashima 2004]
Natural substrates and products in Vanilla planifolia Andr.: UDP-alpha-D-glucose + cinnamate -> UDP + 1-O-cinnamoyl-beta-D-glucose (enzyme of benzoate metabolism) [Funk 1992, Funk 1990]
Substrates and products in Vanilla planifolia Andr.: UDP-alpha-D-glucose + cinnamate -> UDP + 1-O-cinnamoyl-beta-D-glucose [Funk 1992]; UDP-glucose + 4-methoxycinnamate -> UDP + 4-methoxycinnamoyl beta-D-glucose (best substrate) [Funk 1992, Funk 1990]; UDP-alpha-D-glucose + cinnamate -> UDP + 1-O-cinnamoyl-beta-D-glucose (glucosylation at 8% the rate of 4-methoxycinnamate) [Funk 1990]; UDP-glucose + 3,4-dimethoxycinnamate -> UDP + 3,4-dimethoxycinnamoyl beta-D-glucose (glucosylation at 78% the rate of 4-methoxycinnamate) [Funk 1990]; UDP-glucose + p-coumarate -> UDP + p-coumaroyl-D-glucose (glucosylation at 43% the rate of 4-methoxycinnamate) [Funk 1990]
Substrates and products in Medicago sativa: UDP-alpha-D-glucose + cinnamate -> UDP + 1-O-cinnamoyl-beta-D-glucose [Edwards 1990]
Inhibitors (-) in Medicago sativa: no inhibition by hydroxycinnamic acid [Edwards 1990]
KM in Medicago sativa: 0.4 mM for Cinnamic acid [Edwards 1990]
Localisation in Medicago sativa: cytosol [Edwards 1990]
Source tissue in Medicago sativa: cell suspension culture [Edwards 1990]
Purification in Medicago sativa: partial [Edwards 1990]
Substrates and products in Phaseolus vulgaris: UDP-alpha-D-glucose + cinnamate -> UDP + 1-O-cinnamoyl-beta-D-glucose [Edwards 1990]
Inhibitors (-) in Phaseolus vulgaris: no inhibition by hydroxycinnamic acid [Edwards 1990]
KM in Phaseolus vulgaris: 0.4 mM for Cinnamic acid [Edwards 1990]
Localisation in Phaseolus vulgaris: cytosol [Edwards 1990]
Source tissue in Phaseolus vulgaris: cell suspension culture [Edwards 1990]

Enzyme: EC 2.4.1.177: cinnamate beta-D-glucosyltransferase.
Protein in Eucalyptus perriniana: expression in Escherichia coli [Nagashima 2004]
Protein in Vanilla planifolia Andr.: Andr. [Funk 1992, Funk 1990]
Protein in Medicago sativa: alfalfa, cv. Apollo [Edwards 1990]
Protein in Phaseolus vulgaris: bean, cv. Canadian Wonder [Edwards 1990]

References:
[Funk 1992] Funk, C.; Brodelius, P.E. Phenylpropanoid metabolism in suspension cultures of Vanilla planifolia Andr. IV. Induction of vanillic acid formation (1992), Plant Physiol., 99, 256-262.
[Edwards 1990] Edwards, R.; Mavandad, M.; Dixon, R.A. Metabolic fate of cinnamic acid in elicitor treated cell suspension cultures of Phaseolus vulgaris (1990), Phytochemistry, 29, 1867-1873.
[Funk 1990] Funk, C.; Brodelius, P.E. Phenylpropanoid metabolism in suspension cultures of Vanilla planifolia Andr. III. Conversion of 4-methoxycinnamic acids into 4-hydroxybenzoic acids (1990), Plant Physiol., 94, 102-108.
[Nagashima 2004] Nagashima, S.; Tomo, S.; Orihara, Y.; Yoshikawa, T. Cloning and characterization of glucosyltransferase cDNA from Eucalyptus perriniana cultured cells (2004), Plant Biotechnol., 21, 343-348.